Automatic matches of the figure's words to Homo sapiens gene names (unchecked): STAT3, SCLC1, YAP1, LATS1, TEAD1, TEAD2, TEAD3, TEAD4, CCN2, CCN1, ITK, SLC22A3

Caption: depicts the dysregulation of the Hippo signaling pathway in small cell lung cancer (SCLC) cell lines H146 and H446, showing the overexpression of STAT3, which inhibits LATS1 activity. This suppression of LATS1 prevents phosphorylation of YAP at S127, allowing unphosphorylated YAP to accumulate and translocate into the nucleus. In the nucleus, YAP is associated with TEAD transcription factors to activate the expression of target genes, including CTGF and CYR61, which promote EMT, invasion, and proliferation.CTGF - Connective Tissue Growth Factor; CYR61 - Cysteine-rich Angiogenic Inducer 61; EMT - Epithelial-Mesenchymal Transition; H146 - Human Small Cell Lung Cancer Cell Line H146; H446 - Human Small Cell Lung Cancer Cell Line H446; LATS1 - Large Tumor Suppressor Kinase 1; S127 - Serine 127; SCLC - Small Cell Lung Cancer; STAT3 - Signal Transducer and Activator of Transcription 3; TEAD - TEA Domain Transcription Factor; YAP - Yes-associated Protein
Paper: Unraveling the Hippo pathway: YAP/TAZ as central players in cancer metastasis and drug resistance. Nehmat Ghaboura, et al. EXCLI J. 2025;24(NA). PMC12235270, F3
Pathway figure: Unraveling the Hippo pathway: YAP/TAZ as central players in cancer metastasis and drug resistance
